A logical model

Compartments: extracellular; cytosol

Species
- EGF: symbol S_1; in extracellular; fixed. Epidermal growth factor UniProt ID: P01133 Gene Name: EGF Gene ID: 1950
- CDK2: symbol S_2; in cytosol; initial 0; levels 0-1. Cyclin-dependent kinase 2 [Homo sapiens(human)]
- ERa: symbol S_3; in cytosol; initial 0; levels 0-1. Estrogen receptor 1 [Homo sapiens (human)]
- ErbB3: symbol S_4; in cytosol; initial 0; levels 0-1. v-erb-b2 erythroblastic leukemia viral oncogene homolog 3 (avian) Receptor tyrosine-protein kinase erbB-3
- CDK4: symbol S_5; in cytosol; initial 0; levels 0-1. Cyclin-dependent kinase 4 [Homo sapiens(human)]
- MEK1: symbol S_6; in cytosol; initial 0; levels 0-1. Mitogen-activated protein kinase kinase 1 [Homo sapiens(human)]
- CDK6: symbol S_7; in cytosol; initial 0; levels 0-1. cyclin-dependent kinase 6 [Homo sapiens (human)]
- ErbB1_2: symbol S_8; in cytosol; initial 0; levels 0-1. Heterodimer composed of ErbB1-and ErbB2-receptor: Epidermal growth factor receptor UniProt ID: P00533
- Akt1: symbol S_9; in cytosol; initial 0; levels 0-1. v-akt murine thymoma viral oncogene homolog 1 [Homo sapiens(human)]
- cMYC: symbol S_10; in cytosol; initial 0; levels 0-1. v-myc myelocytomatosis viral oncogene homolog UniProt ID: P01106
- p27: symbol S_11; in cytosol; initial 0; levels 0-1. cyclin-dependent kinase inhibitor 2B (CDKN2B) UniProt Accession ID: P42772 cyclin-dependent kinase inhibitor 1A (CDKN1A) UniProt Accession ID: Q6FI05 cyclin-dependent kinase inhibitor 1B (CDKN1B) UniProt
- ErbB2: symbol S_12; in cytosol; initial 0; levels 0-1. v-erb-b2 erythroblastic leukemia viral oncogene homolog 2, neuro/glioblastoma derived oncogene homolog (avian)
- CycD1: symbol S_13; in cytosol; initial 0; levels 0-1. Cyclin D1 [Homo sapiens
- ErbB1: symbol S_14; in cytosol; initial 0; levels 0-1. Epidermal growth factor receptor UniProt ID: P00533 Gene Name: EGFR
- ErbB1_3: symbol S_15; in cytosol; initial 0; levels 0-1. Heterodimer composed of ErbB1-and ErbB3-receptor: Epidermal growth factor receptor UniProt ID: P00533
- CycE1: symbol S_16; in cytosol; initial 0; levels 0-1. Cyclin E1 [Homo sapiens (human)]
- IGF1R: symbol S_17; in cytosol; initial 0; levels 0-1. Insulin-like growth factor 1 receptor [Homo sapiens (human)]
- pRB: symbol S_18; in cytosol; initial 0; levels 0-1. Retinoblastoma 1 [Homo sapiens(human)]
- ErbB2_3: symbol S_19; in cytosol; initial 0; levels 0-1. Heterodimer composed of ErbB1-and ErbB2-receptor: Receptor tyrosine-p
- p21: symbol S_20; in cytosol; initial 0; levels 0-1. Cyclin-dependent kinase inhibitor 1A (p21, Cip1) [Homo sapiens(human)]

Logical rules
- CDK2: level 1 if S_16 = 1 and not (S_20 = 1 or S_11 = 1); otherwise 0
   inputs: p27 (inhibits), CycE1 (activates), p21 (inhibits)
   CDK2 is activated by CycE1. CDK2 is inhibited by both p21 and p27 independently. Each inhibitor is sufficient for the repression of CDK2 activity [1].
- ERa: level 1 if S_9 = 1 or S_6 = 1; otherwise 0
   inputs: Akt1 (activates), MEK1 (activates)
   Akt1 or Mek1 can each individually activate ERa [1].
- ErbB3: level 1 if S_1 = 1; otherwise 0
   inputs: EGF (activates)
   EGF activates ErbB3 [1].
- CDK4: level 1 if S_13 = 1 and not (S_20 = 1 or S_11 = 1); otherwise 0
   inputs: CycD1 (activates), p27 (inhibits), p21 (inhibits)
   CDK4 is activated by CycD1 and inhibited by p21 or p27. Both p21 and p27's negative activity s dominant over CycD1 [1].
- MEK1: level 1 if S_19 = 1 or S_8 = 1 or S_17 = 1 or S_15 = 1 or S_14 = 1; otherwise 0
   inputs: ErbB2_3 (activates), ErbB1_2 (activates), ErbB1_3 (activates), ErbB1 (activates), IGF1R (activates)
   Mek1 can be activated by ErbB1, ErbB1_2, ErbB1_3, ErbB2_3, or IGF1R [1].
- CDK6: level 1 if S_13 = 1; otherwise 0
   inputs: CycD1 (activates)
   CDK6 is activated by CycD1 [1].
- ErbB1_2: level 1 if S_14 = 1 and S_12 = 1; otherwise 0
   inputs: ErbB1 (activates), ErbB2 (activates)
   ErbB1 and ErbB2 are both required to activate ErbB1_2 [1].
- Akt1: level 1 if S_19 = 1 or S_17 = 1 or S_8 = 1 or S_15 = 1 or S_14 = 1; otherwise 0
   inputs: ErbB2_3 (activates), ErbB1_2 (activates), ErbB1_3 (activates), IGF1R (activates), ErbB1 (activates)
- cMYC: level 1 if S_6 = 1 or S_9 = 1 or S_3 = 1; otherwise 0
   inputs: Akt1 (activates), ERa (activates), MEK1 (activates)
   AKT1 or ERa or MEK1 can each independently activate cMYC [1].
- p27: level 1 if S_3 = 1 and not (S_10 = 1 or S_5 = 1 or S_9 = 1 or S_2 = 1); otherwise 0
   inputs: cMYC (inhibits), CDK2 (inhibits), Akt1 (inhibits), CDK4 (inhibits), ERa (activates)
   ERa activates p27. Akt1, CDK2, CDK4, and cMYC are all inhibitors of p27 and each one is individually sufficient to inhibit ERa's activation of p27 [1].
- ErbB2: level 1 if S_1 = 1; otherwise 0
   inputs: EGF (activates)
   EGF activates ErbB2 [1].
- CycD1: level 1 if S_9 = 1 and S_10 = 1 and S_3 = 1 or S_6 = 1 and S_3 = 1 and S_10 = 1; otherwise 0
   inputs: cMYC (activates), Akt1 (activates), ERa (activates), MEK1 (activates)
   ERa and cMYC are both required for activation of CycD1. In addition, either AKT1 or MEK1 are required to activate CycD1 [1].
- ErbB1: level 1 if S_1 = 1; otherwise 0
   inputs: EGF (activates)
   ErbB1 is activated by EGF [1].
- ErbB1_3: level 1 if S_14 = 1 and S_4 = 1; otherwise 0
   inputs: ErbB3 (activates), ErbB1 (activates)
   ErbB1 and ErbB3 are both required to activate ErbB1_3 [1].
- CycE1: level 1 if S_10 = 1; otherwise 0
   inputs: cMYC (activates)
   cMYC activates CycE1 [1].
- IGF1R: level 1 if S_3 = 1 and not (S_19 = 1) or S_9 = 1 and not (S_19 = 1); otherwise 0
   inputs: ErbB2_3 (inhibits), Akt1 (activates), ERa (activates)
   IGF1R can be activated by Akt1 or ERa. ErbB2_3 is an inhibitor of IGF1R and is dominant over both activators [1].
- pRB: level 1 if S_5 = 1 and S_7 = 1 or S_2 = 1 and S_7 = 1 and S_5 = 1; otherwise 0
   inputs: CDK6 (activates), CDK2 (activates), CDK4 (activates)
   The hyperphosphorylated form of pRB (represented as just pRB in this model) can be activated by the joint activity of CDK4 and CDK6 or alternately by the joint activity of CDK4, CDK6 and CDK2 [1].
- ErbB2_3: level 1 if S_12 = 1 and S_4 = 1; otherwise 0
   inputs: ErbB3 (activates), ErbB2 (activates)
   ErbB2_3 is activated by ErbB2 and ErbB3 [1].
- p21: level 1 if S_3 = 1 and not (S_5 = 1 or S_9 = 1 or S_10 = 1); otherwise 0
   inputs: cMYC (inhibits), Akt1 (inhibits), CDK4 (inhibits), ERa (activates)
   p21 is activated by ERa. Akt1, CDK4, and cMYC are all inhibitors of p21 and each are sufficient to suppress the activation of ER1 [1].

This is Mammalian Cell Cycle (SBML model, repository sybila/biodivine-boolean-models).

Publication: PMID 19118495

BACKGROUND: In breast cancer, overexpression of the transmembrane tyrosine kinase ERBB2 is an adverse prognostic marker, and occurs in almost 30% of the patients. For therapeutic intervention, ERBB2 is targeted by monoclonal antibody trastuzumab in adjuvant settings; however, de novo resistance to this antibody is still a serious issue, requiring the identification of additional targets to overcome resistance. In this study, we have combined computational simulations, experimental testing of simulation results, and finally reverse engineering of a protein interaction network to define potential therapeutic strategies for de novo trastuzumab resistant breast cancer. RESULTS: First, we employed Boolean logic to model regulatory interactions and simulated single and multiple protein loss-of-functions. Then, our simulation results were tested experimentally by producing single and double knockdowns of the network components and measuring their effects on G1/S transition during cell cycle progression. Combinatorial targeting of ERBB2 and EGFR did not affect the response to trastuzumab in de novo resistant cells, which might be due to decoupling of receptor activation and cell cycle progression. Furthermore, examination of c-MYC in resistant as well as in sensitive cell lines, using a specific chemical inhibitor of c-MYC (alone or in combination with trastuzumab), demonstrated that both trastuzumab sensitive and resistant cells responded to c-MYC perturbation. CONCLUSION: In this study, we connected ERBB signaling with G1/S transition of the cell cycle via two major cell signaling pathways and two key transcription factors, to model an interaction network that allows for the identification of novel targets in the treatment of trastuzumab resistant breast cancer. Applying this new strategy, we found that, in contrast to trastuzumab sensitive breast cancer cells, combinatorial targeting of ERBB receptors or of key signaling intermediates does not have potential for treatment of de novo trastuzumab resistant cells. Instead, c-MYC was identified as a novel potential target protein in breast cancer cells.